17alpha-Methyl-5alpha-androstane-3beta,11beta,17beta-triol
KEGG compound C15285
Also called: U6952

[Properties]
Formula: C20H34O3
Exact mass: 322.2508
Mol weight: 322.4822

[Cross-references]
PubChem: 17396282
ChEBI: 79787
NIKKAJI: J2.793.224J
